Organisms with evidence: Arabidopsis thaliana col, Glycine max, Pisum sativum, Solanum lycopersicum, Solanum tuberosum, Spinacia oleracea
Source: MetaCyc

Reactions in order:
1. a tetrahydrofolate + ATP + formate => an N10-formyltetrahydrofolate + ADP + phosphate (EC 6.3.4.3)
   enzyme: formate--tetrahydrofolate ligase [Clostridium cylindrosporum], encoded by fhs (Q07064); activated by K+ (allosteric), ammonium (allosteric); inhibited by phosphate
   enzyme: formyltetrahydrofolate synthetase [Moorella thermoacetica], encoded by ftfL (P21164)
   enzyme: formyltetrahydrofolate synthetase [Homo sapiens], encoded by MTHFD1 (P11586)
   enzyme: formate-tetrahydrofolate ligase [Methylobacterium extorquens], encoded by ftfL (MexAM1_META1p0329)
   enzyme: formyltetrahydrofolate synthetase [Arabidopsis thaliana], encoded by THFS
   enzyme: formyltetrahydrofolate synthetase [Spinacia oleracea], encoded by SFS1
   follows step 11, 8
2. an N10-formyltetrahydrofolate + H+ <=> a 5,10-methenyltetrahydrofolate + H2O (EC 3.5.4.9)
   enzyme: methenyltetrahydrofolate cyclohydrolase [Escherichia coli], encoded by folD (b0529); inhibited by 10-formyl-tetrahydrofolate mono-L-glutamate (competitive); located in cytosol
   enzyme: methenyltetrahydrofolate cyclohydrolase [Moorella thermoacetica], encoded by folD (Moth_1516)
   enzyme: methenyltetrahydrofolate cyclohydrolase [Homo sapiens], encoded by MTHFD2 (P13995); located in mitochondrion
   enzyme: methenyl tetrahydrofolate cyclohydrolase [Methylobacterium extorquens], encoded by fchA (MexAM1_META1p1729)
   enzyme: 5,10-methenyl-tetrahydropteroyl-[γ-Glu] 5-hydrolase (decyclizing), gene not recorded (protein CYC subunits); inhibited by 7,8-dihydrofolate monoglutamate (competitive)
   enzyme: methenyl tetrahydrofolate cyclohydrolase, gene not recorded (protein FolD)
   enzyme: methenyltetrahydrofolate cyclohydrolase [Bacillus methanolicus], encoded by folD (I3EAB7)
   enzyme: methenyltetrahydrofolate cyclohydrolase [Homo sapiens], encoded by MTHFD1 (P11586)
   enzyme: methenyltetrahydrofolate cyclohydrolase [Mycoplasma pneumoniae], encoded by folD (MPN_017)
   enzyme: 5,10-methenyltetrahydrofolate 5-hydrolase (decyclizing), gene not recorded (protein CYC subunits)
   enzyme: methenyltetrahydrofolate cyclohydrolase, encoded by folD
   enzyme: methenyltetrahydrofolate cyclohydrolase [Pisum sativum], encoded by AF030516; located in cytosol
3. a 5,10-methenyltetrahydrofolate + H2O => a (6S)-5-formyltetrahydrofolate + H+
   enzyme: 5,10-methenyltetrahydrofolate hydrolase [Escherichia coli], encoded by glyA (b2551); cofactors: pyridoxal 5'-phosphate; located in cytosol
   enzyme: 5,10-methenyltetrahydrofolate hydrolase, gene not recorded (protein serine hydroxymethyltransferase)
   follows step 4
4. a (6S)-5-formyltetrahydrofolate + ATP => a 5,10-methenyltetrahydrofolate + ADP + phosphate (EC 6.3.3.2)
   enzyme: 5-formyltetrahydrofolate cycloligase, gene not recorded
   enzyme: 5-formyltetrahydrofolate cyclo-ligase [Escherichia coli], encoded by fau (b2912)
   enzyme: 5,10-methenyltetrahydrofolate synthetase, gene not recorded; activated by ATPγS (allosteric)
   enzyme: methenyltetrahydrofolate synthetase, gene not recorded
   enzyme: 5-formyltetrahydrofolate cyclo-ligase [Saccharomyces cerevisiae], encoded by FAU1
   enzyme: 5-formyltetrahydrofolate cyclo-ligase [Arabidopsis thaliana], encoded by AtFCL; located in mitochondrion
   enzyme: 5-formyltetrahydrofolate cyclo-ligase [Solanum lycopersicum], encoded by LeFCL; located in mitochondrion
5. a 5,10-methenyltetrahydrofolate + NADPH <=> a 5,10-methylenetetrahydrofolate + NADP+ (EC 1.5.1.5)
   enzyme: NADP-dependent methylenetetrahydrofolate dehydrogenase, gene not recorded (protein FolD)
   enzyme: methylenetetrahydrofolate dehydrogenase [Homo sapiens], encoded by MTHFD1 (P11586)
   enzyme: NADP+-dependent methylenetetrahydrofolate dehydrogenase [Moorella thermoacetica], encoded by folD (Moth_1516); inhibited by NAD+ (competitive)
   enzyme: methylenetetrahydrofolate dehydrogenase [Bacillus methanolicus], encoded by folD (I3EAB7)
   enzyme: methylenetetrahydrofolate dehydrogenase [Escherichia coli], encoded by folD (b0529); inhibited by 10-formyl-tetrahydrofolate mono-L-glutamate, ATP (competitive), tris, GTP, IMP, 2-mercaptoethanol; located in cytosol
   enzyme: methylenetetrahydrofolate dehydrogenase, gene not recorded (protein methylenetetrahydrofolate dehydrogenase subunit); inhibited by ATP
   enzyme: methylenetetrahydrofolate dehydrogenase [Mycoplasma pneumoniae], encoded by folD (MPN_017)
   enzyme: NADP-dependent methylene tetrahydrofolate dehydrogenase [Methylobacterium extorquens], encoded by mtdA (MexAM1_META1p1728)
   enzyme: 5,10-methylenetetrahydrofolate:NADP+ oxidoreductase, gene not recorded (protein CYC subunits)
   enzyme: methylenetetrahydrofolate dehydrogenase, encoded by folD
   enzyme: methylenetetrahydrofolate dehydrogenase [Pisum sativum], encoded by AF030516; located in cytosol
   follows step 2
6. L-serine + a tetrahydrofolate <=> glycine + a 5,10-methylenetetrahydrofolate + H2O (EC 2.1.2.1)
   enzyme: serine hydroxymethyltransferase [Arabidopsis thaliana], encoded by SHM1 (At4g37930)
   enzyme: serine hydroxymethyltransferase [Saccharomyces cerevisiae], encoded by SHM2 (YLR058C), SHM1 (YBR263W)
   enzyme: 5,10-methylenetetrahydrofolate:glycine hydroxymethyltransferase, gene not recorded (protein serine hydroxymethyltransferase)
   enzyme: serine hydroxymethyltransferase, gene not recorded (protein serine hydroxymethyltransferase subunit); cofactors: a tetrahydrofolate; inhibited by glyoxylate, pyridoxal 5'-phosphate, Na+, K+, Ca2+
   enzyme: serine hydroxymethyltransferase [Homo sapiens], encoded by SHMT2 (P34897); located in mitochondrion
   enzyme: serine hydroxymethyltransferase [Mycoplasma pneumoniae], encoded by glyA (MPN_576); located in cytosol
   enzyme: serine hydroxymethyltransferase [Homo sapiens], encoded by SHMT1 (P34896); located in cytosol
   enzyme: serine hydroxymethyltransferase, gene not recorded
   enzyme: serine hydroxymethyltransferase [Hyphomicrobium methylovorum], encoded by glyA (P34895); cofactors: pyridoxal 5'-phosphate
   enzyme: 5,10-methylenetetrahydrofolate:glycine hydroxymethyltransferase [Escherichia coli], encoded by glyA (b2551); cofactors: pyridoxal 5'-phosphate; inhibited by methylmethanethiosulfonate, 5,5'-dithio-bis-2-nitrobenzoate, chloride (competitive), D-alanine; located in cytosol
   enzyme: serine hydroxymethyltransferase, gene not recorded; cofactors: pyridoxal 5'-phosphate; inhibited by pyridoxamine 5'-phosphate
   enzyme: serine hydroxymethyltransferase [Sinorhizobium meliloti], encoded by glyA1 (R01208); cofactors: pyridoxal 5'-phosphate
   enzyme: 5,10-methylenetetrahydrofolate:glycine hydroxymethyltransferase [Methylobacterium extorquens], encoded by glyA; located in cytosol
   follows step 11, 8
7. a 5,10-methylenetetrahydrofolate + NADH + H+ => a 5-methyltetrahydrofolate + NAD+ (EC 1.5.1.54)
   enzyme: methylene tetrahydrofolate reductase [Moorella thermoacetica], encoded by metF (Q2RJ84) + metV (Q2RJ83) + mvhD (Q2RJ82) + hdrA (Q2RJ81) + hdrB (Q2RJ80) + hdrC (Q2RJ79); cofactors: a [2Fe-2S] iron-sulfur cluster, a [4Fe-4S] iron-sulfur cluster, FAD, FMN
   enzyme: 5,10-methylenetetrahydrofolate reductase, gene not recorded (protein 5.,10-methenyltetrahydrofolate reductase subunit); cofactors: FAD
   follows step 9, 5
8. L-homocysteine + a 5-methyltetrahydrofolate => L-methionine + a tetrahydrofolate (EC 2.1.1.13)
   enzyme: methionine synthase [Escherichia coli], encoded by metH (b4019); cofactors: methylcob(III)alamin, Zn2+; inhibited by L-methionine, 5,6,7,8-tetrahydrofolate; located in cytosol
   enzyme: methionine synthase [Methanothermobacter thermautotrophicus], encoded by metE (MTBMA_c11710); cofactors: a methylcobamide
   enzyme: methionine synthase [Homo sapiens], encoded by MTR (Q99707); cofactors: methylcob(III)alamin
   enzyme: cob(I)alamin-dependent methionine synthase [Corynebacterium glutamicum], encoded by metH (Q8NQD1)
   enzyme: methionine synthase, gene not recorded; cofactors: methylcob(III)alamin
   enzyme: cobalamin-dependent methionine synthase [Rattus norvegicus], encoded by Mtr
   enzyme: cobalamin-dependent methionine synthase [Phaeobacter inhibens], encoded by PGA1_c13350 (I7EYQ6), PGA1_c13370 (I7EW88), PGA1_c16040 (I7E0U3)
9. glycine + a tetrahydrofolate + NAD+ <=> a 5,10-methylenetetrahydrofolate + ammonium + CO2 + NADH (EC 1.4.1.27)
   enzyme: glycine decarboxylase [Arabidopsis thaliana], encoded by AT2G35370 (At2g35370), AT2G35120 (At2g35120)
   enzyme: glycine cleavage complex [Gallus gallus], encoded by GLDC (P15505) + AMT (P28337) + DLD (Q5ZM32)
   enzyme: glycine cleavage complex [Homo sapiens], encoded by GCSH (P23434) + AMT (P48728) + GLDC (P23378) + DLD (P09622)
   enzyme: gcv system [Escherichia coli], encoded by lpd (b0116) + gcvP (b2903) + gcvT (b2905); located in inner membrane (sensu Gram-negative Bacteria), cytosol
   enzyme: gcv system [Escherichia coli], encoded by gcvH
   enzyme: gcv system [Gallus gallus], encoded by GCSH
   follows step 11, 6
10. a 5,10-methylenetetrahydrofolate + dUMP => dTMP + a 7,8-dihydrofolate (EC 2.1.1.45)
   enzyme: thymidylate synthase [Escherichia coli], encoded by thyA (b2827); cofactors: Mg2+; activated by 2-mercaptoethanol; inhibited by a 5,10-methylenetetrahydrofolate (competitive); located in cytosol
   enzyme: 5,10-methylenetetrahydrofolate:dUMP C-methyltransferase [Pisum sativum], encoded by dhfrts1 (Q8L6F0)
   enzyme: dTMP synthase [Mycobacterium tuberculosis], encoded by thyA (Rv2764c); inhibited by 1843U89, F-dUMP
   enzyme: thymidylate synthase [Glycine max], encoded by DHFR-TS (P51820)
   enzyme: thymidylate synthase [Methanocaldococcus jannaschii], encoded by MJ0757
   enzyme: thymidylate synthase [Homo sapiens], encoded by TYMS (OK/SW-cl.29)
   follows step 5, 6
11. a 7,8-dihydrofolate + NADPH + H+ => a tetrahydrofolate + NADP+ (EC 1.5.1.3)
   enzyme: dihydrofolate reductase [Thermotoga maritima], encoded by dyrA (TM_1641); activated by Na+, urea, K+; inhibited by Ca2+, trimethoprim, methotrexate
   enzyme: dihydrofolate reductase [Escherichia coli], encoded by folA (b0048); inhibited by 1-(p-butylphenyl)-2,2-dimethyl-4,6-diamino-1,2-dihydro-s-triazine, Ba2+, Mg2+, spermine, cadaverine, trimethoprim (competitive), 2,4-diamino-6-ethyl-5,3'-(2-trifluoromethyl-4-sulphonamidophenoxy)prop-1'-yloxypyrimidine, 5-[[4-methoxy-3-(phenylmethoxy)phenyl]methyl]-2,4-pyrimidinediamine, putrescine, Cs+, pyrimethamine (competitive), 1,4-bis-{[N-(1-imino-1-guanidino-methyl)]sulfanylmethyl}-3,6-dimethyl-benzene (competitive), Rb+, Na+, 2,4-diamino-6-ethyl-5,3'-(2-trifluoromethylphenoxy)prop-1'-yloxypyrimidine (competitive), methotrexate (competitive), 2,4-diamino-6-methyl-5,3'-(3-trifluoromethylphenoxy)prop-1'-yloxypyrimidine (competitive), K+, 2,4-diamino-6-methyl-5,3'-(3-nitrophenoxy)prop-1'-yloxypyrimidine (competitive), ethylenediamine, 2,4-diamino-6-methyl-5,3'-(2-trifluoromethylphenoxy)prop-1'-yloxypyrimidine (competitive), 2,4-diamino-6-ethyl-5,3'-(2-cyclohexylphenoxy)prop-1'-yloxypyrimidine (competitive), Ca2+, spermidine; located in cytosol
   enzyme: dihydrofolate reductase [Pisum sativum], encoded by dhfrts1 (Q8L6F0); inhibited by methotrexate
   enzyme: dihydrofolate reductase [Glycine max], encoded by DHFR-TS (P51820)
   enzyme: dihydrofolate reductase [Escherichia coli], encoded by folM (b1606); inhibited by methotrexate (competitive); located in cytosol
   enzyme: dihydrofolate reductase [Homo sapiens], encoded by DHFR (P00374), DHFRL1 (Q86XF0)

Genes (53): fhs, ftfL, MTHFD1, THFS, SFS1, folD, MTHFD2, fchA, AF030516, glyA, fau, FAU1, AtFCL, LeFCL, mtdA, SHM1, SHM2, SHMT2, SHMT1, glyA1, metF, metV, mvhD, hdrA, hdrB, hdrC, metH, metE, MTR, Mtr, PGA1_c13350, PGA1_c13370, PGA1_c16040, AT2G35370, GLDC, AMT, DLD, GCSH, lpd, gcvP, gcvT, AT2G35120, gcvH, thyA, dhfrts1, DHFR-TS, MJ0757, TYMS, dyrA, folA, folM, DHFR, DHFRL1

Pathway name: folate transformations II (plants)

Identifier: PWY-3841
Pathway class: Folate Transformations
Expected taxonomic range: Viridiplantae
References: PMID 1916088, 15500462, 14745019, 9190084, 15888445, 10785666, 11337394, 11960743, 8912628, 12644692, 11752472, 12207015, 8480361

Summary:
General Background

The formation of the formyl and methyl derivatives of tetrahydrofolate (vitamin B9) directly involved in or representing sidesteps of the biosynthesis of this vital cofactors [PMID 9190084] [PMID 10785666] is displayed in this pathway. Folates are involved in a wide range of key metabolic functions in plants [PMID 11960743] [PMID 12644692] mediating fluxes through C1-pathways with a high demand for methylated compounds such as secondary metabolites [PMID 11337394].

Plants prefer the polyglutamylated forms of folates (compare folate polyglutamylation, glutamate removal from folates) since the turnover rate of those compounds is markedly increased [PMID 9190084] [Scott00] and meets the high demands for folates as observed in plants [PMID 11960743]. In addition the conjugated forms of folate facilitate the retention of the vitamin within the cell and its subcellular compartments [PMID 1916088]. The plant enzymes involved in this pathway, although essentially catalyzing the same steps, have been found to differ in many regards from their bacterial counterparts [PMID 9190084] [PMID 14745019] [PMID 15500462].

Special information

Folates are tripartite molecules and are made up of pterin, p-aminobenzoate (pPABA) and glutamate moieties. The one-carbon units are either attached to the N-5 of the pterin moietie, to the N-10 of the pPAPA moiety or are brigded in between those two (e.g. 5,10-methenyl or methylene-THF) [Basset05]. The different forms of folates are jointly connected and easily convertible into each other through a tight network of reactions (folate transformations I). Most of the enzymes have been identified in plants but some of them such as the formyltetrahydrofolate deformylase, presumably involved in the mutual conversion of tetrahydrofolate and its 10-formyl derivative remain to be demonstrated.

Among the many folates N5-formyl-tetrahydrofolate is the most enigmatic compound involved in the folate biosynthesis. N5-formyl-tetrahydrofolate is the only folate derivative that does not serve as a cofactor in the C1-metabolism, but it is the most frequent and stable form of folates found in plants [PMID 8480361]. Moreover, N5-formyl-tetrahydrofolate is known to inhibit most of the folate dependent enzymes at physiological concentrations. The biological role of this compound is still poorly understood but it has been discussed as factor involved in the regulation of essential biosynthetic steps such as the formation of serine during photorespiration [PMID 15888445, 12207015].

The complete set of folate enzymes is only present in mitochondria. However, the recent discovery that folylpolyglutamate synthases are present in cytosol, mitochondria and plastids with each of them encoded by a different gene in Arabidopsis thaliana [PMID 11752472] points to the fact that at least parts of the pathway can be carried out independently in those compartments. Interestingly, the enzyme hydrolyzing the polyglutamylated folates (γ-glutamyl hydrolase) has been found to be an extracellular enzyme in plants [PMID 8912628]. Consequently, the transport and exact conversion of folates and their derivatives within the different cell compartments and their regulation pattern remains to be clarified before successfully attempting the endeavor to genetically engineer this pathway.
